Curated chemical-gene interactions, Comparative Toxicogenomics Database
Organism: Homo sapiens

Interactions in context:
- the compound binds to and results in increased activity of MC4R protein (PMID 19092146)

Effects on cell and tissue processes:
- the compound results in increased positive regulation of penile erection, in Penis (PMID 19092146)
- the compound affects regulation of blood pressure, in Blood (PMID 19092146)
- the compound affects regulation of heart rate, in Heart (PMID 19092146)

Compound: LY2112688 (MeSH C579664)
